Complex: ANXA2-PCSK9 complex
Species: Homo sapiens
Database: CORUM
Description: Binding of ANXA2 to PCSK9 blocks the binding of LDLR to PCSK9 and inhibits therefore the PCSK9-enhanced LDLR degradation (PMID:18799458, 22848640).
Functions: endoplasmic reticulum; negative regulation of low-density lipoprotein particle clearance; cholesterol homeostasis; regulation of protein-containing complex assembly; PCSK9-AnxA2 complex
Cell line: COS1 cells transfected with human genes
Purification: anti tag coimmunoprecipitation
Reference: PMID 18799458

Subunits (2):
- ANXA2 (annexin A2): Annexin A2
- PCSK9 (proprotein convertase subtilisin/kexin type 9): Proprotein convertase subtilisin/kexin type 9
